Pathway figure: Mechanism of GPCR bias agonism involves insulin receptor activation
Paper: Agonist-Biased Signaling via Matrix Metalloproteinase-9 Promotes Extracellular Matrix Remodeling. Bessi Qorri, et al. Cells. 2018 Sep;7(9):117. PMC6162445, F3
Possible Homo sapiens genes, matched automatically to the figure's text: NMBR, ATR, EBP, MMP9, IRS1

Caption: Mechanism of GPCR bias agonism involves insulin receptor activation. Bradykinin and angiotensin II form a complex with the neuromedin B receptor (NMBR), IRβ, and Neu-1. Bradykinin and angiotensin II preferentially lead to insulin-receptor signaling by first forming a complex with NMBR. This heterodimerization leads Gα, β, and γ to activate MMP-9. Upon activation, MMP-9 removes EBP, which in turn activates Neu-1. Crosstalk between these activated components leads to the phosphorylation and subsequent activation of insulin receptor substrate 1 (IRS1), initiating the phosphoinositide 3-kinase-protein kinase B (PI3K–AKT) pathway, in addition to others, without insulin. Citation: Taken from Haxho et al. [] with permission, Cellular Signaling, Volume 43, Issue 6, March 2018, Pages 71–84. 0898-6568/© 2017 Published by Elsevier Inc., Open access under CC BY-NC-ND license. The article is an Open Access article that permits unrestricted noncommercial use, provided the original work be appropriately cited.
